EC 3.4.22.38: cathepsin K (BRENDA) (part 7 of 16)
Reaction: Broad proteolytic activity. With small-molecule substrates and inhibitors, the major determinant of specificity is P2, which is preferably Leu, Met > Phe, and not Arg
Ki in Homo sapiens: 0.00000079 mM for N-(1-[(cyanomethyl)carbamoyl]cyclohexyl)-4-(2-[3-(dimethylamino)pyrrolidin-1-yl]-1,3-thiazol-4-yl)benzamide [Palmer 2005]; 0.00000094 mM for N-(1-[(cyanomethyl)carbamoyl]cyclohexyl)-4-[2-(1-methylpiperidin-4-yl)-1,3-thiazol-4-yl]benzamide [Palmer 2005]; 0.00000095 mM for N-(1-[(cyanomethyl)carbamoyl]cyclohexyl)-4-[2-(1,4-dimethylpiperidin-4-yl)-1,3-thiazol-4-yl]benzamide [Palmer 2005]; 0.0000014 mM for N-(1-[(cyanomethyl)carbamoyl]cyclohexyl)-4-(4-propylpiperazin-1-yl)benzamide [Palmer 2005]; 0.0000014 mM for 4-(2-[(3R)-3-aminopyrrolidin-1-yl]-1,3-thiazol-4-yl)-N-(1-[(cyanomethyl)carbamoyl]cyclohexyl)benzamide [Palmer 2005]; 0.0000015 mM for N-(1-[(cyanomethyl)carbamoyl]cyclohexyl)-4-(4-methylpiperazin-1-yl)benzamide [Palmer 2005]; 0.0000016 mM for N-(1-[(cyanomethyl)carbamoyl]cyclohexyl)-4-(2-[(4-methylpiperazin-1-yl)methyl]-1,3-thiazol-4-yl)benzamide [Palmer 2005]; 0.0000016 mM for N-(1-[(cyanomethyl)carbamoyl]cyclohexyl)-4-(2-(4-[methyl(1-methylethyl)amino]piperidin-1-yl)-1,3-thiazol-4-yl)benzamide [Palmer 2005]; 0.000002 mM for N-(1-[(cyanomethyl)carbamoyl]cyclohexyl)-4'-(dimethylamino)biphenyl-4-carboxamide [Palmer 2005]; 0.0000023 mM for N-(1-[(cyanomethyl)carbamoyl]cyclohexyl)-4-(2-morpholin-4-yl-1,3-thiazol-4-yl)benzamide [Palmer 2005]; 0.0000025 mM for N-(1-[(cyanomethyl)carbamoyl]cyclohexyl)-4'-piperazin-1-ylbiphenyl-4-carboxamide (Ki-value is below 0.0000025 mM) [Palmer 2005]; 0.0000025 mM for N-(1-[(cyanomethyl)carbamoyl]cyclohexyl)-4'-([1-(2-hydroxyethyl)piperidin-4-yl]oxy)biphenyl-4-carboxamide (Ki-value is below 0.0000025 mM) [Palmer 2005]; 0.0000025 mM for N-(1-[(cyanomethyl)carbamoyl]cyclohexyl)-4'-[methyl(1-methylpyrrolidin-3-yl)amino]biphenyl-4-carboxamide (Ki-value is below 0.0000025 mM) [Palmer 2005]; 0.0000025 mM for N-(1-[(cyanomethyl)carbamoyl]cyclohexyl)-4'-[(1-methylpiperidin-4-yl)oxy]biphenyl-4-carboxamide (Ki-value is below 0.0000025 mM) [Palmer 2005]; 0.0000025 mM for 4'-(4-tert-butylpiperazin-1-yl)-N-(1-[(cyanomethyl)carbamoyl]cyclohexyl)biphenyl-4-carboxamide (Ki-value is below 0.0000025 mM) [Palmer 2005]; 0.0000025 mM for N-(1-[(cyanomethyl)carbamoyl]cyclohexyl)-4'-(piperazin-1-ylsulfonyl)biphenyl-4-carboxamide (Ki-value is below 0.0000025 mM) [Palmer 2005]; 0.0000025 mM for N-(1-[(cyanomethyl)carbamoyl]cyclohexyl)-4'-(4-fluoropiperidin-4-yl)biphenyl-4-carboxamide (Ki-value is below 0.0000025 mM) [Palmer 2005]; 0.0000025 mM for N-(1-[(cyanomethyl)carbamoyl]cyclohexyl)-4'-([(2S)-1-methylpyrrolidin-2-yl]methoxy)biphenyl-4-carboxamide (Ki-value is below 0.0000025 mM) [Palmer 2005]
Ki in Homo sapiens: 0.0000025 mM for 3-(4-([4'-((1-[(cyanomethyl)carbamoyl]cyclohexyl)carbamoyl)biphenyl-4-yl]oxy)piperidin-1-yl)propanoic acid (Ki-value is below 0.0000025 mM) [Palmer 2005]; 0.0000025 mM for 4'-[4-(tert-butylamino)piperidin-1-yl]-N-(1-[(cyanomethyl)carbamoyl]cyclohexyl)biphenyl-4-carboxamide (Ki-value is below 0.0000025 mM) [Palmer 2005]; 0.0000025 mM for N-(1-[(cyanomethyl)carbamoyl]cyclohexyl)-4-[2-(4-morpholin-4-ylpiperidin-1-yl)-1,3-thiazol-4-yl]benzamide (Ki-value is below 0.0000025 mM) [Palmer 2005]; 0.0000033 mM for N-(1-[(cyanomethyl)carbamoyl]cyclohexyl)-4-(dimethylamino)benzamide [Palmer 2005]; 0.0000054 mM for N-(1-[(cyanomethyl)carbamoyl]cyclohexyl)-4'-isoxazol-5-ylbiphenyl-4-carboxamide [Palmer 2005]; 0.0000061 mM for N-(1-[(cyanomethyl)carbamoyl]cyclohexyl)-4'-([4-(2,2,2-trifluoroethyl)piperazin-1-yl]sulfonyl)biphenyl-4-carboxamide [Palmer 2005]; 0.0000062 mM for N-(1-[(cyanomethyl)carbamoyl]cyclohexyl)biphenyl-4-carboxamide [Palmer 2005]; 0.0000087 mM for N-(1-[(cyanomethyl)carbamoyl]cyclohexyl)-4-[2-(morpholin-4-ylmethyl)-1,3-thiazol-4-yl]benzamide [Palmer 2005]; 0.000013 mM for N-(1-[(cyanomethyl)carbamoyl]cyclohexyl)-4-[(4-methylpiperazin-1-yl)sulfonyl]benzamide [Palmer 2005]; 0.000013 mM for N-(1-[(cyanomethyl)carbamoyl]cyclohexyl)-4-ethynylbenzamide [Palmer 2005]; 0.000014 mM for N-(1-[(cyanomethyl)carbamoyl]cyclohexyl)-4-[(4-methylpiperazin-1-yl)carbonyl]benzamide [Palmer 2005]; 0.000016 mM for 5-bromo-N-(1-[(cyanomethyl)carbamoyl]cyclohexyl)thiophene-2-carboxamide [Palmer 2005]; 0.000018 mM for 4-bromo-N-(1-[(cyanomethyl)carbamoyl]cyclohexyl)benzamide [Palmer 2005]; 0.000019 mM for N-(1-[(cyanomethyl)carbamoyl]cyclohexyl)-4-morpholin-4-ylbenzamide [Palmer 2005]; 0.000032 mM for 4-amino-N-(1-[(cyanomethyl)carbamoyl]cyclohexyl)benzamide [Palmer 2005]; 0.0000347 mM for N2-[(benzyloxy)carbonyl]-N-(cyanomethyl)-L-leucinamide [Palmer 2005]; 0.00015 mM for N-(1-[(cyanomethyl)carbamoyl]cyclohexyl)-2-pyridin-4-yl-1,3-thiazole-4-carboxamide [Palmer 2005]; 0.00021 mM for N-(1-[(cyanomethyl)carbamoyl]cyclohexyl)biphenyl-3-carboxamide [Palmer 2005]; 0.00023 mM for 3-bromo-N-(1-[(cyanomethyl)carbamoyl]cyclohexyl)benzamide [Palmer 2005]; 0.00035 mM for N2-[(benzyloxy)carbonyl]-N-(cyanomethyl)-5,5,5-trifluoro-D-leucinamide [Palmer 2005]; 0.00041 mM for N-(cyanomethyl)-1-[(3-phenylpropanoyl)amino]cyclohexanecarboxamide [Palmer 2005]; 0.00049 mM for N2-[(benzyloxy)carbonyl]-N-(cyanomethyl)-L-norleucinamide [Palmer 2005]; 0.0015 mM for N2-[(benzyloxy)carbonyl]-N-(cyanomethyl)-L-isoleucinamide [Palmer 2005]
Ki in Homo sapiens: 0.011 mM for benzyl (1-[(cyanomethyl)carbamoyl]-2-hydroxypropyl)carbamate [Palmer 2005]; 0.013 mM for N2-[(benzyloxy)carbonyl]-N-(cyanomethyl)-D-leucinamide [Palmer 2005]; 0.03 mM for benzyl [(1S)-2-[(cyanomethyl)amino]-1-(naphthalen-2-ylmethyl)-2-oxoethyl]carbamate [Palmer 2005]; 0.0000000008 mM for Stefin B (Y67L/L205A mutant cathepsin K) [Lecaille 2008]; 0.0000000041 mM for cystatin C [Lecaille 2008]; 0.0000000049 mM for L-kininogen [Lecaille 2008]; 0.0000000054 mM for H-kininogen [Lecaille 2008]; 0.0000000087 mM for cystatin C (Y67L/L205A mutant cathepsin K) [Lecaille 2008]; 0.0000000124 mM for Stefin B (wild-type cathepsin K) [Lecaille 2008]; 0.0000000135 mM for L-kininogen (Y67L/L205A mutant cathepsin K) [Lecaille 2008]; 0.0000000145 mM for H-kininogen (Y67L/L205A mutant cathepsin K) [Lecaille 2008]; 0.00000025 mM for N-[1-([(1S)-1-[(5-furan-2-yl-1,3,4-oxadiazol-2-yl)carbonyl]butyl]carbamoyl)cyclohexyl]-4-(trifluoromethoxy)benzamide (Ki: value below 0.00000025 mM) [Palmer 2006]; 0.00000025 mM for benzyl (2S)-2-([(1S)-1-[(5-furan-2-yl-1,3,4-oxadiazol-2-yl)carbonyl]butyl]carbamoyl)-4-methylpentanoate (Ki: value below 0.00000025 mM) [Palmer 2006]; 0.00000095 mM for 4-(dimethylamino)-N-[1-([(1S)-1-[(5-furan-2-yl-1,3,4-oxadiazol-2-yl)carbonyl]butyl]carbamoyl)cyclohexyl]benzamide [Palmer 2006]; 0.0000017 mM for N-[1-([(1S)-1-[(5-furan-2-yl-1,3,4-oxadiazol-2-yl)carbonyl]butyl]carbamoyl)cyclohexyl]-4-(trifluoromethoxy)benzamide [Palmer 2006]; 0.0000033 mM for N-[1-([(1S)-1-[(5-methoxy-1,3,4-oxadiazol-2-yl)carbonyl]butyl]carbamoyl)cyclohexyl]-4-(trifluoromethoxy)benzamide [Palmer 2006]; 0.0000052 mM for N-[1-([(1S)-1-[(5-thiophen-2-yl-1,3,4-oxadiazol-2-yl)carbonyl]butyl]carbamoyl)cyclohexyl]-4-(trifluoromethoxy)benzamide [Palmer 2006]; 0.0000079 mM for N-[1-([(1S)-1-[(5-ethyl-1,3,4-oxadiazol-2-yl)carbonyl]butyl]carbamoyl)cyclohexyl]-4-(trifluoromethoxy)benzamide [Palmer 2006]; 0.000019 mM for 4-fluoro-N-[1-([(1S)-1-[(5-furan-2-yl-1,3,4-oxadiazol-2-yl)carbonyl]butyl]carbamoyl)cyclohexyl]benzamide [Palmer 2006]; 0.000022 mM for N-(1-[[(1S)-1-[[5-(4-methoxyphenyl)-1,3,4-oxadiazol-2-yl]carbonyl]butyl]carbamoyl]cyclohexyl)-4-(trifluoromethoxy)benzamide [Palmer 2006]; 0.000029 mM for N-[1-([(1S)-1-[(5-phenyl-1,3,4-oxadiazol-2-yl)carbonyl]butyl]carbamoyl)cyclohexyl]-4-(trifluoromethoxy)benzamide [Palmer 2006]; 0.000035 mM for N-(1-[[(1S)-1-[[5-(1-methylethyl)-1,3,4-oxadiazol-2-yl]carbonyl]butyl]carbamoyl]cyclohexyl)-4-(trifluoromethoxy)benzamide [Palmer 2006]
Ki in Homo sapiens: 0.000037 mM for N-(1-[[(1S)-1-[[5-(3-methoxyphenyl)-1,3,4-oxadiazol-2-yl]carbonyl]butyl]carbamoyl]cyclohexyl)-4-(trifluoromethoxy)benzamide [Palmer 2006]; 0.000043 mM for tert-butyl [1-([(1S)-1-[(5-furan-2-yl-1,3,4-oxadiazol-2-yl)carbonyl]butyl]carbamoyl)cyclohexyl]carbamate [Palmer 2006]; 0.000054 mM for 4-(trifluoromethoxy)-N-(1-[[(1S)-1-([5-[3-(trifluoromethyl)phenyl]-1,3,4-oxadiazol-2-yl]carbonyl)butyl]carbamoyl]cyclohexyl)benzamide [Palmer 2006]; 0.00012 mM for N-[(1S)-1-[(5-furan-2-yl-1,3,4-oxadiazol-2-yl)carbonyl]butyl]-N2-(2,2,2-trifluoroethyl)-L-leucinamide [Palmer 2006]; 0.0005 mM for 2-methylpropyl [(1S)-1-[(5-furan-2-yl-1,3,4-oxadiazol-2-yl)carbonyl]butyl]carbamate [Palmer 2006]; 0.00055 mM for 4-(trifluoromethoxy)-N-(1-[[(1S)-1-([5-[4-(trifluoromethyl)phenyl]-1,3,4-oxadiazol-2-yl]carbonyl)butyl]carbamoyl]cyclohexyl)benzamide [Palmer 2006]; 0.00081 mM for tert-butyl [(1S)-1-[(5-thiophen-2-yl-1,3,4-oxadiazol-2-yl)carbonyl]butyl]carbamate [Palmer 2006]; 0.0013 mM for N-[1-([(1S)-1-[(5-tert-butyl-1,3,4-oxadiazol-2-yl)carbonyl]butyl]carbamoyl)cyclohexyl]-4-(trifluoromethoxy)benzamide [Palmer 2006]; 0.003 mM for benzyl [(1S)-1-[(5-furan-2-yl-1,3,4-oxadiazol-2-yl)carbonyl]butyl]carbamate [Palmer 2006]; 0.0056 mM for tert-butyl [(1S)-1-[[5-(1-methylethyl)-1,3,4-oxadiazol-2-yl]carbonyl]butyl]carbamate [Palmer 2006]; 0.0096 mM for N-[(1S)-1-[(5-furan-2-yl-1,3,4-oxadiazol-2-yl)carbonyl]butyl]-3-phenylpropanamide [Palmer 2006]; 0.017 mM for tert-butyl [(1S)-1-[[5-(2-methoxyphenyl)-1,3,4-oxadiazol-2-yl]carbonyl]butyl]carbamate [Palmer 2006]; 0.033 mM for tert-butyl [(1S)-1-([5-[4-(dimethylamino)phenyl]-1,3,4-oxadiazol-2-yl]carbonyl)butyl]carbamate [Palmer 2006]; 0.052 mM for N-[(1S)-1-[(5-furan-2-yl-1,3,4-oxadiazol-2-yl)carbonyl]butyl]-2-phenylacetamide [Palmer 2006]; 0.00000008 mM for N-(cyanomethyl)-4-methyl-2-[3'-(2-piperazin-1-yl-1,3-thiazol-4-yl)biphenyl-3-yl]pentanamide [Setti 2006]; 0.00000013 mM for (2R)-2-[3'-[2-(4-tert-butylpiperazin-1-yl)-1,3-thiazol-4-yl]biphenyl-3-yl]-N-(cyanomethyl)-4-methylpentanamide [Setti 2006]; 0.00000013 mM for N-(cyanomethyl)-4-methyl-2-[3'-[2-(4-methylpiperazin-1-yl)-1,3-thiazol-4-yl]biphenyl-3-yl]pentanamide [Setti 2006]; 0.0000003 mM for (2R)-N-(cyanomethyl)-2-[3'-(2-[[3-(dimethylamino)pyrrolidin-1-yl]methyl]-1,3-thiazol-4-yl)biphenyl-3-yl]-4-methylpentanamide [Setti 2006]; 0.00000035 mM for N-(cyanomethyl)-4-methyl-2-[4'-(2-piperazin-1-yl-1,3-thiazol-4-yl)biphenyl-3-yl]pentanamide [Setti 2006]; 0.00000048 mM for (2R)-N-(cyanomethyl)-4-methyl-2-[3'-[2-(piperazin-1-ylmethyl)-1,3-thiazol-4-yl]biphenyl-3-yl]pentanamide [Setti 2006]
Ki in Homo sapiens: 0.0000008 mM for (2R)-N-(cyanomethyl)-4-methyl-2-[4'-(4-methylpiperazin-1-yl)biphenyl-3-yl]pentanamide [Setti 2006]; 0.000098 mM for 1,4-anhydro-3,5,6-trideoxy-3-([(2S)-3-(1-methylcyclopentyl)-2-[([4-[methyl(methylsulfonyl)amino]phenyl]carbonyl)amino]propanoyl]amino)-L-glycero-hex-2-ulose (100 mM sodium phosphate, 5 mM EDTA, 1 mM DTT, 0.1% PEG 4000, pH 6.5) [Ayesa 2009]; 0.00024 mM for 1,4-anhydro-3,5,6-trideoxy-3-([(2S)-3-(1-methylcyclopentyl)-2-[([3-methyl-4-[(methylsulfonyl)amino]phenyl]carbonyl)amino]propanoyl]amino)-L-glycero-hex-2-ulose (100 mM sodium phosphate, 5 mM EDTA, 1 mM DTT, 0.1% PEG 4000, pH 6.5) [Ayesa 2009]; 0.00026 mM for 1,4-anhydro-3,5,6-trideoxy-3-[[(2S)-3-(1-methylcyclopentyl)-2-[[(4-[[(4-methylpyridin-3-yl)sulfonyl]amino]phenyl)carbonyl]amino]propanoyl]amino]-L-glycero-hex-2-ulose (100 mM sodium phosphate, 5 mM EDTA, 1 mM DTT, 0.1% PEG 4000, pH 6.5) [Ayesa 2009]; 0.00027 mM for 1,4-anhydro-3,5,6-trideoxy-3-[[(2S)-2-[[(4-[[(3-methoxyphenyl)sulfonyl]amino]phenyl)carbonyl]amino]-3-(1-methylcyclopentyl)propanoyl]amino]-L-glycero-hex-2-ulose (100 mM sodium phosphate, 5 mM EDTA, 1 mM DTT, 0.1% PEG 4000, pH 6.5) [Ayesa 2009]; 0.00029 mM for 1,4-anhydro-3,5,6-trideoxy-3-([(2S)-3-(1-methylcyclopentyl)-2-[([4-[(methylsulfonyl)amino]phenyl]carbonyl)amino]propanoyl]amino)-L-glycero-hex-2-ulose (100 mM sodium phosphate, 5 mM EDTA, 1 mM DTT, 0.1% PEG 4000, pH 6.5) [Ayesa 2009]; 0.0003 mM for 1,4-anhydro-3,5,6-trideoxy-3-[[(2S)-2-([[4-([[(dimethylamino)methyl]sulfonyl]amino)phenyl]carbonyl]amino)-3-(1-methylcyclopentyl)propanoyl]amino]-L-glycero-hex-2-ulose (100 mM sodium phosphate, 5 mM EDTA, 1 mM DTT, 0.1% PEG 4000, pH 6.5) [Ayesa 2009]; 0.00037 mM for 1,4-anhydro-3,5,6-trideoxy-3-[[(2S)-2-[[(4-[[(4-fluorophenyl)sulfonyl]amino]phenyl)carbonyl]amino]-3-(1-methylcyclopentyl)propanoyl]amino]-L-glycero-hex-2-ulose (100 mM sodium phosphate, 5 mM EDTA, 1 mM DTT, 0.1% PEG 4000, pH 6.5) [Ayesa 2009]; 0.00038 mM for 1,4-anhydro-3,5,6-trideoxy-3-[[4-methyl-N-(thiophen-3-ylcarbonyl)-L-leucyl]amino]-L-glycero-hex-2-ulose (100 mM sodium phosphate, 5 mM EDTA, 1 mM DTT, 0.1% PEG 4000, pH 6.5) [Ayesa 2009]; 0.00042 mM for 1,4-anhydro-3,5,6-trideoxy-3-[[(2S)-3-(1-methylcyclopentyl)-2-[[(4-sulfamoylphenyl)carbonyl]amino]propanoyl]amino]-L-glycero-hex-2-ulose (100 mM sodium phosphate, 5 mM EDTA, 1 mM DTT, 0.1% PEG 4000, pH 6.5) [Ayesa 2009]; 0.00043 mM for 1,4-anhydro-3,5,6-trideoxy-3-([(2S)-3-(1-methylcyclopentyl)-2-[([4-[(phenylsulfonyl)amino]phenyl]carbonyl)amino]propanoyl]amino)-L-glycero-hex-2-ulose (100 mM sodium phosphate, 5 mM EDTA, 1 mM DTT, 0.1% PEG 4000, pH 6.5) [Ayesa 2009]
Ki in Homo sapiens: 0.00044 mM for 1,4-anhydro-3-[[(2S)-2-[([4-[(cyclopropylsulfonyl)amino]phenyl]carbonyl)amino]-3-(1-methylcyclopentyl)propanoyl]amino]-3,5,6-trideoxy-L-glycero-hex-2-ulose (100 mM sodium phosphate, 5 mM EDTA, 1 mM DTT, 0.1% PEG 4000, pH 6.5) [Ayesa 2009]; 0.00045 mM for 1,4-anhydro-3,5,6-trideoxy-3-([(2S)-3-(1-methylcyclopentyl)-2-[([4-[(pyridin-2-ylsulfonyl)amino]phenyl]carbonyl)amino]propanoyl]amino)-L-glycero-hex-2-ulose (100 mM sodium phosphate, 5 mM EDTA, 1 mM DTT, 0.1% PEG 4000, pH 6.5) [Ayesa 2009]; 0.00047 mM for 1,4-anhydro-3,5,6-trideoxy-3-[[(2S)-2-[([4-[(ethylsulfonyl)amino]phenyl]carbonyl)amino]-3-(1-methylcyclopentyl)propanoyl]amino]-L-glycero-hex-2-ulose (100 mM sodium phosphate, 5 mM EDTA, 1 mM DTT, 0.1% PEG 4000, pH 6.5) [Ayesa 2009]; 0.0005 mM for 1,4-anhydro-3,5,6-trideoxy-3-[[(2S)-2-[[(4-[[(4-methoxyphenyl)sulfonyl]amino]phenyl)carbonyl]amino]-3-(1-methylcyclopentyl)propanoyl]amino]-L-glycero-hex-2-ulose (100 mM sodium phosphate, 5 mM EDTA, 1 mM DTT, 0.1% PEG 4000, pH 6.5) [Ayesa 2009]; 0.0005 mM for 1,4-anhydro-3,5,6-trideoxy-3-[[(2S)-3-(1-methylcyclopentyl)-2-[[(4-[[(1-methylethyl)sulfonyl]amino]phenyl)carbonyl]amino]propanoyl]amino]-L-glycero-hex-2-ulose (100 mM sodium phosphate, 5 mM EDTA, 1 mM DTT, 0.1% PEG 4000, pH 6.5) [Ayesa 2009]; 0.00052 mM for 1,4-anhydro-3,5,6-trideoxy-3-[[(2S)-2-[[(4-[[(3-fluorophenyl)sulfonyl]amino]phenyl)carbonyl]amino]-3-(1-methylcyclopentyl)propanoyl]amino]-L-glycero-hex-2-ulose (100 mM sodium phosphate, 5 mM EDTA, 1 mM DTT, 0.1% PEG 4000, pH 6.5) [Ayesa 2009]; 0.00055 mM for 1,4-anhydro-3,5,6-trideoxy-3-[[(2S)-3-(1-methylcyclopentyl)-2-[[(4-[[(2-methylphenyl)sulfonyl]amino]phenyl)carbonyl]amino]propanoyl]amino]-L-glycero-hex-2-ulose (100 mM sodium phosphate, 5 mM EDTA, 1 mM DTT, 0.1% PEG 4000, pH 6.5) [Ayesa 2009]; 0.00056 mM for 1,4-anhydro-3,5,6-trideoxy-3-[[(2S)-2-[([3-methoxy-4-[(methylsulfonyl)amino]phenyl]carbonyl)amino]-3-(1-methylcyclopentyl)propanoyl]amino]-L-glycero-hex-2-ulose (100 mM sodium phosphate, 5 mM EDTA, 1 mM DTT, 0.1% PEG 4000, pH 6.5) [Ayesa 2009]; 0.00057 mM for 1,4-anhydro-3,5,6-trideoxy-3-([(2S)-3-(1-methylcyclopentyl)-2-[([4-[(pyridin-3-ylsulfonyl)amino]phenyl]carbonyl)amino]propanoyl]amino)-L-glycero-hex-2-ulose (100 mM sodium phosphate, 5 mM EDTA, 1 mM DTT, 0.1% PEG 4000, pH 6.5) [Ayesa 2009]; 0.00064 mM for 1,4-anhydro-3,5,6-trideoxy-3-[[(2S)-3-(1-methylcyclopentyl)-2-[[(4-[[(1-methyl-1H-imidazol-2-yl)sulfonyl]amino]phenyl)carbonyl]amino]propanoyl]amino]-L-glycero-hex-2-ulose (100 mM sodium phosphate, 5 mM EDTA, 1 mM DTT, 0.1% PEG 4000, pH 6.5) [Ayesa 2009]
Ki in Homo sapiens: 0.0007 mM for 1,4-anhydro-3,5,6-trideoxy-3-[[(2S)-2-[([3-fluoro-4-[(methylsulfonyl)amino]phenyl]carbonyl)amino]-3-(1-methylcyclopentyl)propanoyl]amino]-L-glycero-hex-2-ulose (100 mM sodium phosphate, 5 mM EDTA, 1 mM DTT, 0.1% PEG 4000, pH 6.5) [Ayesa 2009]; 0.00073 mM for 1,4-anhydro-3-[[(2S)-2-[[(4-[[(3-cyanophenyl)sulfonyl]amino]phenyl)carbonyl]amino]-3-(1-methylcyclopentyl)propanoyl]amino]-3,5,6-trideoxy-L-glycero-hex-2-ulose (100 mM sodium phosphate, 5 mM EDTA, 1 mM DTT, 0.1% PEG 4000, pH 6.5) [Ayesa 2009]; 0.00073 mM for 1,4-anhydro-3,5,6-trideoxy-3-([(2S)-3-(1-methylcyclopentyl)-2-[([3-methyl-4-[(phenylsulfonyl)amino]phenyl]carbonyl)amino]propanoyl]amino)-L-glycero-hex-2-ulose (100 mM sodium phosphate, 5 mM EDTA, 1 mM DTT, 0.1% PEG 4000, pH 6.5) [Ayesa 2009]; 0.00075 mM for 3-[[(2S)-2-[([3-acetyl-4-[(methylsulfonyl)amino]phenyl]carbonyl)amino]-3-(1-methylcyclopentyl)propanoyl]amino]-1,4-anhydro-3,5,6-trideoxy-L-glycero-hex-2-ulose (100 mM sodium phosphate, 5 mM EDTA, 1 mM DTT, 0.1% PEG 4000, pH 6.5) [Ayesa 2009]; 0.0008 mM for 1,4-anhydro-3-[[(2S)-2-[[(4-[[(2-chloropyridin-3-yl)sulfonyl]amino]phenyl)carbonyl]amino]-3-(1-methylcyclopentyl)propanoyl]amino]-3,5,6-trideoxy-L-glycero-hex-2-ulose (100 mM sodium phosphate, 5 mM EDTA, 1 mM DTT, 0.1% PEG 4000, pH 6.5) [Ayesa 2009]; 0.00082 mM for 1,4-anhydro-3-[[(2S)-2-[[(4-[[(2-cyanophenyl)sulfonyl]amino]phenyl)carbonyl]amino]-3-(1-methylcyclopentyl)propanoyl]amino]-3,5,6-trideoxy-L-glycero-hex-2-ulose (100 mM sodium phosphate, 5 mM EDTA, 1 mM DTT, 0.1% PEG 4000, pH 6.5) [Ayesa 2009]; 0.00084 mM for 1,4-anhydro-3-[[(2S)-2-[([3-chloro-4-[(methylsulfonyl)amino]phenyl]carbonyl)amino]-3-(1-methylcyclopentyl)propanoyl]amino]-3,5,6-trideoxy-L-glycero-hex-2-ulose (100 mM sodium phosphate, 5 mM EDTA, 1 mM DTT, 0.1% PEG 4000, pH 6.5) [Ayesa 2009]; 0.00095 mM for 1,4-anhydro-3-[[(2S)-2-[[(4-[[(4-cyanophenyl)sulfonyl]amino]phenyl)carbonyl]amino]-3-(1-methylcyclopentyl)propanoyl]amino]-3,5,6-trideoxy-L-glycero-hex-2-ulose (100 mM sodium phosphate, 5 mM EDTA, 1 mM DTT, 0.1% PEG 4000, pH 6.5) [Ayesa 2009]; 0.00095 mM for 1,4-anhydro-3-[[(2S)-2-[[(4-[[(cyclohexylmethyl)sulfonyl]amino]phenyl)carbonyl]amino]-3-(1-methylcyclopentyl)propanoyl]amino]-3,5,6-trideoxy-L-glycero-hex-2-ulose (100 mM sodium phosphate, 5 mM EDTA, 1 mM DTT, 0.1% PEG 4000, pH 6.5) [Ayesa 2009]; 0.00095 mM for 3-[[(2S)-2-[[(4-[[(4-aminophenyl)sulfonyl]amino]phenyl)carbonyl]amino]-3-(1-methylcyclopentyl)propanoyl]amino]-1,4-anhydro-3,5,6-trideoxy-L-glycero-hex-2-ulose (100 mM sodium phosphate, 5 mM EDTA, 1 mM DTT, 0.1% PEG 4000, pH 6.5) [Ayesa 2009]
Ki in Homo sapiens: 0.00098 mM for 1,4-anhydro-3,5,6-trideoxy-3-[[(2S)-2-[[(4-[[(2-fluorophenyl)sulfonyl]amino]phenyl)carbonyl]amino]-3-(1-methylcyclopentyl)propanoyl]amino]-L-glycero-hex-2-ulose (100 mM sodium phosphate, 5 mM EDTA, 1 mM DTT, 0.1% PEG 4000, pH 6.5) [Ayesa 2009]; 0.001 mM for 1,4-anhydro-3,5,6-trideoxy-3-([(2S)-3-(1-methylcyclopentyl)-2-[([4-[(thiophen-2-ylsulfonyl)amino]phenyl]carbonyl)amino]propanoyl]amino)-L-glycero-hex-2-ulose (100 mM sodium phosphate, 5 mM EDTA, 1 mM DTT, 0.1% PEG 4000, pH 6.5) [Ayesa 2009]; 0.0011 mM for 1,4-anhydro-3,5,6-trideoxy-3-([(2S)-3-(1-methylcyclopentyl)-2-[([4-[(pyridin-4-ylsulfonyl)amino]phenyl]carbonyl)amino]propanoyl]amino)-L-glycero-hex-2-ulose (100 mM sodium phosphate, 5 mM EDTA, 1 mM DTT, 0.1% PEG 4000, pH 6.5) [Ayesa 2009]; 0.0012 mM for 1,4-anhydro-3,5,6-trideoxy-3-([(2S)-3-(1-methylcyclopentyl)-2-[([6-[(methylsulfonyl)amino]pyridin-3-yl]carbonyl)amino]propanoyl]amino)-L-glycero-hex-2-ulose (100 mM sodium phosphate, 5 mM EDTA, 1 mM DTT, 0.1% PEG 4000, pH 6.5) [Ayesa 2009]; 0.0012 mM for 1,4-anhydro-3,5,6-trideoxy-3-[[(2S)-3-(1-methylcyclopentyl)-2-[[(4-[[(2,2,2-trifluoroethyl)sulfonyl]amino]phenyl)carbonyl]amino]propanoyl]amino]-L-glycero-hex-2-ulose (100 mM sodium phosphate, 5 mM EDTA, 1 mM DTT, 0.1% PEG 4000, pH 6.5) [Ayesa 2009]; 0.0015 mM for 1,4-anhydro-3,5,6-trideoxy-3-([(2S)-3-(1-methylcyclopentyl)-2-[([3-[(methylsulfonyl)amino]phenyl]carbonyl)amino]propanoyl]amino)-L-glycero-hex-2-ulose (100 mM sodium phosphate, 5 mM EDTA, 1 mM DTT, 0.1% PEG 4000, pH 6.5) [Ayesa 2009]; 0.0015 mM for 1,4-anhydro-3-[[(2S)-2-[([4-[(butylsulfonyl)amino]phenyl]carbonyl)amino]-3-(1-methylcyclopentyl)propanoyl]amino]-3,5,6-trideoxy-L-glycero-hex-2-ulose (100 mM sodium phosphate, 5 mM EDTA, 1 mM DTT, 0.1% PEG 4000, pH 6.5) [Ayesa 2009]; 0.0016 mM for 1,4-anhydro-3-[[(2S)-2-[([3-chloro-4-[(phenylsulfonyl)amino]phenyl]carbonyl)amino]-3-(1-methylcyclopentyl)propanoyl]amino]-3,5,6-trideoxy-L-glycero-hex-2-ulose (100 mM sodium phosphate, 5 mM EDTA, 1 mM DTT, 0.1% PEG 4000, pH 6.5) [Ayesa 2009]; 0.0017 mM for 1,4-anhydro-3,5,6-trideoxy-3-[[(2S)-3-(1-methylcyclopentyl)-2-([[4-([[4-(1-methylethyl)-1,3-thiazol-2-yl]sulfonyl]amino)phenyl]carbonyl]amino)propanoyl]amino]-L-glycero-hex-2-ulose (100 mM sodium phosphate, 5 mM EDTA, 1 mM DTT, 0.1% PEG 4000, pH 6.5) [Ayesa 2009]; 0.0017 mM for 1,4-anhydro-3-[[(2S)-2-[([4-[(benzylsulfonyl)amino]phenyl]carbonyl)amino]-3-(1-methylcyclopentyl)propanoyl]amino]-3,5,6-trideoxy-L-glycero-hex-2-ulose (100 mM sodium phosphate, 5 mM EDTA, 1 mM DTT, 0.1% PEG 4000, pH 6.5) [Ayesa 2009]
Ki in Homo sapiens: 0.0018 mM for 1,4-anhydro-3,5,6-trideoxy-3-[[(2S)-2-[[(4-[[(2,4-dimethyl-1,3-thiazol-5-yl)sulfonyl]amino]phenyl)carbonyl]amino]-3-(1-methylcyclopentyl)propanoyl]amino]-L-glycero-hex-2-ulose (100 mM sodium phosphate, 5 mM EDTA, 1 mM DTT, 0.1% PEG 4000, pH 6.5) [Ayesa 2009]; 0.0019 mM for 1,4-anhydro-3,5,6-trideoxy-3-([(2S)-3-(1-methylcyclopentyl)-2-[([2-methyl-4-[(methylsulfonyl)amino]phenyl]carbonyl)amino]propanoyl]amino)-L-glycero-hex-2-ulose (100 mM sodium phosphate, 5 mM EDTA, 1 mM DTT, 0.1% PEG 4000, pH 6.5) [Ayesa 2009]; 0.0022 mM for 1,4-anhydro-3,5,6-trideoxy-3-([(2S)-3-(1-methylcyclopentyl)-2-[([6-[(phenylsulfonyl)amino]pyridin-3-yl]carbonyl)amino]propanoyl]amino)-L-glycero-hex-2-ulose (100 mM sodium phosphate, 5 mM EDTA, 1 mM DTT, 0.1% PEG 4000, pH 6.5) [Ayesa 2009]; 0.0023 mM for 1,4-anhydro-3,5,6-trideoxy-3-[[(2S)-3-(1-methylcyclopentyl)-2-([[4-(methylsulfamoyl)phenyl]carbonyl]amino)propanoyl]amino]-L-glycero-hex-2-ulose (100 mM sodium phosphate, 5 mM EDTA, 1 mM DTT, 0.1% PEG 4000, pH 6.5) [Ayesa 2009]; 0.0023 mM for 1,4-anhydro-3,5,6-trideoxy-3-[[(2S)-3-(1-methylcyclopentyl)-2-[[(4-[[(5-methyl-1,3-thiazol-2-yl)sulfonyl]amino]phenyl)carbonyl]amino]propanoyl]amino]-L-glycero-hex-2-ulose (100 mM sodium phosphate, 5 mM EDTA, 1 mM DTT, 0.1% PEG 4000, pH 6.5) [Ayesa 2009]; 0.003 mM for 1,4-anhydro-3,5,6-trideoxy-3-[[(2S)-3-(1-methylcyclopentyl)-2-[[(4-[[(4-methyl-1,3-thiazol-2-yl)sulfonyl]amino]phenyl)carbonyl]amino]propanoyl]amino]-L-glycero-hex-2-ulose (100 mM sodium phosphate, 5 mM EDTA, 1 mM DTT, 0.1% PEG 4000, pH 6.5) [Ayesa 2009]; 0.005 mM for 1,4-anhydro-3,5,6-trideoxy-3-[[(2S)-2-[([2-methoxy-4-[(methylsulfonyl)amino]phenyl]carbonyl)amino]-3-(1-methylcyclopentyl)propanoyl]amino]-L-glycero-hex-2-ulose (100 mM sodium phosphate, 5 mM EDTA, 1 mM DTT, 0.1% PEG 4000, pH 6.5) [Ayesa 2009]; 0.000000073 mM for N-(1-([(cyanomethyl)amino]carbonyl)cyclohexyl)-4-[2-(4-methylpiperazin-1-yl)-1,3-thiazol-4-yl]benzamide (recombinant cathepsin K) [Svelander 2009]; 0.000006 mM for 1-(N-benzyloxycarbonyl-leucyl)-5-(N-Boc-phenylalanylleucyl)carbohydrazide (at 37°C, pH 6.0) [Li 2010]; 0.0000012 mM for N2-(morpholin-4-ylcarbonyl)-N-[(1E,3S)-5-phenyl-1-(phenylsulfonyl)pent-1-en-3-yl]-L-leucinamide [Li 2009b]; 0.00012 mM for N-[(1E,3S)-5-phenyl-1-(phenylsulfonyl)pent-1-en-3-yl]-L-norvalinamide [Li 2009b]; 0.018 mM for (2S)-2-amino-N-[(1S)-2-(biphenyl-4-yl)-1-cyanoethyl]butanamide [Li 2009b]; 0.00000004 mM for relacatib (pH and temperature not specified in the publication) [Black 2010]
Ki in Homo sapiens: 0.0000003 mM for (1R,2R)-N-(cyanomethyl)-5,5-difluoro-2-[4'-(methylsulfanyl)biphenyl-2-yl]cyclohexanecarboxamide (pH and temperature not specified in the publication) [Black 2010]; 0.0000017 mM for N-(1-cyanocyclopropyl)-N2-[(1S)-1-[4'-[(1R)-2,2-difluoro-1-hydroxyethyl]biphenyl-4-yl]-2,2,2-trifluoroethyl]-4-fluoro-L-leucinamide (pH and temperature not specified in the publication) [Black 2010]; 0.0000017 mM for (1R,2S)-N-(cyanomethyl)-2-[2-[4-(methylsulfanyl)phenyl]ethyl]cyclohexanecarboxamide (pH and temperature not specified in the publication) [Black 2010]; 0.0000043 mM for N-(1-cyanocyclopropyl)-4-fluoro-N2-[(1S)-2,2,2-trifluoro-1-[4'-(2-hydroxypropan-2-yl)biphenyl-4-yl]ethyl]-L-leucinamide (pH and temperature not specified in the publication) [Black 2010]; 0.00001 mM for N-(1-cyanocyclopropyl)-N2-[(1S)-1-[4'-[(1S)-2,2-difluoro-1-hydroxyethyl]biphenyl-4-yl]-2,2,2-trifluoroethyl]-4-fluoro-L-leucinamide (pH and temperature not specified in the publication) [Black 2010]; 0.000084 mM for benzyl [1-[(cyanomethyl)carbamoyl]cyclohexyl]carbamate (pH and temperature not specified in the publication) [Black 2010]; 0.000000041 mM for relicatib (apparent value, pH and temperature not specified in the publication) [Broemme 2009]; 0.0000025 mM for MV061194 (pH and temperature not specified in the publication) [Broemme 2009]; 0.00000016 mM for SB-357114 (in 100 mM sodium acetate buffer (pH 5.5), at 37°C) [Borel 2012]; 0.028 mM for NSC13345 (at pH 5.5 and 25°C) [Novinec 2014a]; 0.077 mM for (1'S)-7-(1-aminoethyl)-2-benzyl-3-phenylpyrazolo[1,5-a]pyrimidine hydrochloride (25°C, pH 5.5) [Petek 2019]; 0.236 mM for (1'S)-7-(1-aminoethyl)-2-phenylpyrazolo[1,5-a]pyrimidine hydrochloride (25°C, pH 5.5) [Petek 2019]; 0.241 mM for (1'S)-7-(1-aminoethyl)-2-(3-trifluoromethylphenyl)pyrazolo-[1,5-a]pyrimidine hydrochloride (25°C, pH 5.5) [Petek 2019]; 0.288 mM for (1'S)-7-(1-aminoethyl)-2-(2-methoxyphenyl)pyrazolo[1,5-a] pyrimidine hydrochloride (25°C, pH 5.5) [Petek 2019]; 0.595 mM for (1'S)-7-(1-aminoethyl)pyrazolo[1,5-a]pyrimidine-3-(N-methylcarboxamide) hydrochloride (25°C, pH 5.5) [Petek 2019]; 0.714 mM for (1'S)-7-(1-aminoethyl)pyrazolo[1,5-a]pyrimidine-3-carboxylate hydrochloride (25°C, pH 5.5) [Petek 2019]; 0.044 mM for leupeptazin (pH and temperature not specified in the publication) [Kruglyak 2017]; 0.000000041 mM for N-[(2S)-4-methyl-1-[[(4S,7R)-7-methyl-3-oxo-1-(pyridine-2-sulfonyl)azepan-4-yl]amino]-1-oxopentan-2-yl]-2,3-dihydro-1-benzofuran-2-carboxamide (pH and temperature not specified in the publication) [Lu 2018]
Ki in Homo sapiens: 0.0000001 mM for N-[(1S)-1-cyclohexyl-3-[(2Z)-2-[(4R)-3,4-dimethyl-1,3-thiazolidin-2-ylidene]hydrazinyl]-2,3-dioxopropyl]cycloheptanecarboxamide (pH and temperature not specified in the publication) [Lu 2018]; 0.00000016 mM for N-[(2S)-4-methyl-1-oxo-1-[[(4R)-3-oxo-1-(pyridine-2-sulfonyl)azepan-4-yl]amino]pentan-2-yl]-2,3-dihydro-1-benzofuran-2-carboxamide (pH and temperature not specified in the publication) [Lu 2018]; 0.0000006 mM for N-[(2S)-4-methyl-1-[(3aS,6S,6aR)-6-methyl-3-oxohexahydro-4H-furo[3,2-b]pyrrol-4-yl]-1-oxopentan-2-yl]-4-[2-(1-methylpiperidin-4-yl)-1,3-thiazol-4-yl]benzamide (pH and temperature not specified in the publication) [Lu 2018]; 0.0000014 mM for N-(3-[[(3R)-3-([1,1'-biphenyl]-3-yl)-5-methylhex-1-en-2-yl]amino]-2-oxopropyl)-4-phenoxybenzene-1-sulfonamide (pH and temperature not specified in the publication) [Lu 2018]; 0.0000025 mM for 1,4-anhydro-3,5,6-trideoxy-3-[(1-[4-[2-(4-methylpiperazin-1-yl)-1,3-thiazol-4-yl]benzamido]cyclohexane-1-carbonyl)amino]-L-erythro-hex-2-ulose (pH and temperature not specified in the publication) [Lu 2018]; 0.0000029 mM for N'-cyano-N,N',4-trimethyl-2-([11,21:24,31-terphenyl]-14-yl)pentanehydrazide (pH and temperature not specified in the publication) [Lu 2018]; 0.0000087 mM for N-[(2S)-4-methyl-1-oxo-1-[(3aS,6aR)-3-oxohexahydro-4H-furo[3,2-b]pyrrol-4-yl]pentan-2-yl]-4-(4-methylpiperazin-1-yl)benzamide (pH and temperature not specified in the publication) [Lu 2018]; 0.00001 mM for 2-amino-4-bromo-N-[1-[(cyanomethyl)carbamoyl]cyclohexyl]benzamide (pH and temperature not specified in the publication) [Lu 2018]; 0.000022 mM for dibenzyl [(2-oxopropane-1,3-diyl)bis[azanediyl[(2S)-4-methyl-1-oxopentane-1,2-diyl]]]biscarbamate (pH and temperature not specified in the publication) [Lu 2018]
IC50 in Homo sapiens: 0.000003 mM for (2R)-N-(cyanomethyl)-4-methyl-2-[4'-(1-piperazinyl)-[1,1'-biphenyl]-3-yl]pentanamide (IC 50: 3 nM, reversible inhibition) [Robichaud 2003]; 0.000005 mM for N-[(1-cyano-3-azetidinyl)methyl]cyclohexanecarboxamide (IC 50: 5 nM) [Falgueyret 2001]; 0.00002 mM for N-[(1-cyano-3-azetidinyl)methyl]benzenesulfonamide (IC 50: 20 nM) [Falgueyret 2001]; 0.00002 mM for 1-cyano-3-azetidinyl cyclohexylmethyl ether (IC 50: 20 nM) [Falgueyret 2001]; 0.00004 mM for benzyl 1-cyano-3-pyrrolidinylcarbamate (IC 50: 40 nM) [Falgueyret 2001]; 0.00004 mM for 3-(benzyloxy)-1-cyanoazetidine (IC 50: 40 nM) [Falgueyret 2001]; 0.00005 mM for N-(1-cyano-3pyrrolidinyl)benzenesulfonamide (IC 50: 50 nM) [Falgueyret 2001]; 0.00007 mM for N-[(1-cyano-3-azetidinyl)methyl]benzamide (IC 50: 70 nM) [Falgueyret 2001]; 0.0001 mM for 3-[(benzyloxy)methyl]-1-cyanopyrrolidine (IC 50: 100 nM) [Falgueyret 2001]; 0.0002 mM for N-[(1-cyano-3pyrrolidinyl)methyl]benzenesulfonamide (IC 50: 200 nM) [Falgueyret 2001]; 0.00029 mM for N-(1-cyano-3-pyrrolidinyl)[1,1'-biphenyl]-4-carboxamide (IC 50: 290 nM) [Falgueyret 2001]; 0.00037 mM for N-(1-cyano-3-pyrrolidinyl)benzamide (IC 50: 370 nM) [Falgueyret 2001]; 0.012 mM for N-[(1-cyano-2-pyrrolidinyl)methyl]benzenesulfonamide (IC 50: 0.012 mM) [Falgueyret 2001]; 0.013 mM for N-[(1-cyano-2-pyrrolidinyl)methyl]benzamide (IC 50: 0.013 mM) [Falgueyret 2001]; 0.000003 mM for N-4-propylbenzoyl-L-leucine-(2-(4-methoxy)phenylaminoethyl)amide (IC50: less than 3 nM) [Altmann 2002]; 0.000003 mM for N-4-isopropylbenzoyl-L-leucine-(2-(4-methoxy)phenylaminoethyl)amide (IC50: less than 3 nM) [Altmann 2002]; 0.000003 mM for N-(5-isopropyl)pyridine-2-carboxyl-L-leucine-(2-(4-methoxy)phenylaminoethyl)amide (IC50: less than 3 nM) [Altmann 2002]; 0.000006 mM for N-4-benzyloxybenzoyl-L-leucine-(2-(4-methoxy)phenylaminoethyl)amide (IC50: 6 nM) [Altmann 2002]; 0.000006 mM for N-(2-chlorophenyl)triazolyl-L-leucine-(2-(4-methoxy)phenylaminoethyl)amide (IC50: 6 nM) [Altmann 2002]; 0.000009 mM for N-(2,3-dichlorophenyl)triazolyl-L-leucine-(2-(4-methoxy)phenylaminoethyl)amide (IC50: 9 nM) [Altmann 2002]; 0.00000021 mM for 1-Isopropyl-2-methylpropyl (1S)-1-[oxo[(4-phenyl-1H-pyrazol-5-yl)amino]acetyl]pentylcarbamate (IC50: 0.21 nM) [Tavares 2004]; 0.00000024 mM for 1-Isopropyl-2-methylpropyl (1S)-1-[[(4-bromo-1H-pyrazol-5-yl)amino](oxo)acetyl]pentylcarbamate (IC50: 0.24 nM) [Tavares 2004]; 0.00000026 mM for 1-Isopropyl-2-methylpropyl (1S)-1-[[(4-fluoro-1H-indazol-3-yl)amino](oxo)acetyl]pentylcarbamate (IC50: 0.26 nM) [Tavares 2004]
IC50 in Homo sapiens: 0.00000041 mM for 1-Isopropyl-2-methylpropyl (1S)-1-[[(1-methyl-1H-pyrazol-3-yl)amino](oxo)acetyl]pentylcarbamate (IC50: 0.41 nM) [Tavares 2004]; 0.00000047 mM for 1-Isopropyl-2-methylpropyl (1S)-1-[[(4-methyl-1H-pyrazol-5-yl)amino](oxo)acetyl]pentylcarbamate (IC50: 0.47 nM) [Tavares 2004]; 0.00000065 mM for 1-Isopropyl-2-methylpropyl (1S)-1-[oxo[(3-phenyl-1H-pyrazol-5-yl)amino]acetyl]pentylcarbamate (IC50: 0.65 nM) [Tavares 2004]; 0.00000071 mM for 1-Isopropyl-2-methylpropyl (1S)-1-[[(3-methyl-1H-pyrazol-5-yl)amino](oxo)acetyl]pentylcarbamate (IC50: 0.71 nM) [Tavares 2004]; 0.00000077 mM for 1-Isopropyl-2-methylpropyl (1S)-1-[oxo(1H-pyrazol-5-ylamino)acetyl]pentylcarbamate (IC50: 0.77 nM) [Tavares 2004]; 0.00000091 mM for 1-Isopropyl-2-methylpropyl (1S)-1-[[(4-cyano-1H-pyrazol-5-yl)amino](oxo)acetyl]pentylcarbamate (IC50: 0.91 nM) [Tavares 2004]; 0.0000017 mM for Ethyl 5-[((3S)-3[[(isopropyl-2-methylpropoxy)carbonyl]amide]-2-oxoheptanoyl)amino]-1H-pyrazole-4-carboxylate (IC50: 1.7 nM) [Tavares 2004]; 0.0000048 mM for 1-Isopropyl-2-methylpropyl (1S)-1-[oxo(isoquinolin-2-ylamino)acetyl]pentylcarbamate (IC50: 4.8 nM) [Tavares 2004]; 0.0000051 mM for 1-Isopropyl-2-methylpropyl (1S)-1-[(isoxazol-3-ylamino)(oxo)acetyl]pentylcarbamate (IC50: 5.1 nM) [Tavares 2004]; 0.0000092 mM for 1-Isopropyl-2-methylpropyl (1S)-1-[oxo[(thien-2-ylmethyl)-amino]acetyl]pentylcarbamate (IC50: 9.2 nM) [Tavares 2004]; 0.000014 mM for 1-Isopropyl-2-methylpropyl (1S)-1-cyclohexylmethyl-2,3-dioxo-3-[(thien-2-ylmethyl)-amino]propylcarbamate (IC50: 14 nM) [Tavares 2004]; 0.000015 mM for 1-Isopropyl-2-methylpropyl (1S)-1-[[(1-cyclobutyl-1H-pyrazol-5-yl)amino](oxo)acetyl]pentylcarbamate (IC50: 15 nM) [Tavares 2004]; 0.000015 mM for 1-Isopropyl-2-methylpropyl (1S)-1-[oxo[(1-phenyl-1H-pyrazol-5-yl)amino]acetyl]pentylcarbamate (IC50: 15 nM) [Tavares 2004]; 0.000017 mM for 1-Isopropyl-2-methylpropyl (1S)-1-[[(1-isopropyl-1H-pyrazol-5-yl)amino](oxo)acetyl]pentylcarbamate (IC50: 17 nM) [Tavares 2004]; 0.00002 mM for 1-Isopropyl-2-methylpropyl (1S)-1-[[(1-cyclopentyl-1H-pyrazol-5-yl)amino](oxo)acetyl]pentylcarbamate (IC50: 20 nM) [Tavares 2004]; 0.000022 mM for 1-Isopropyl-2-methylpropyl (1S)-1-[[(1-cyclohexyl-1H-pyrazol-5-yl)amino](oxo)acetyl]pentylcarbamate (IC50: 22 nM) [Tavares 2004]; 0.000024 mM for 1-Isopropyl-2-methylpropyl (1S)-3-methyl-1-[oxo[(thien-2-ylmethyl)-amino]acetyl]butylcarbamate (IC50: 24 nM) [Tavares 2004]; 0.000025 mM for 1-Isopropyl-2-methylpropyl (1S)-1-[oxo[(1-pyridin-4-yl-1H-pyrazol-5-yl)amino]acetyl]pentylcarbamate (IC50: 25 nM) [Tavares 2004]

References:
[Robichaud 2003] Robichaud, J.; Oballa, R.; Prasit, P.; Falgueyret, J.P.; Percival, M.D.; Wesolowski, G.; Rodan, S.B.; Kimmel, D.; Johnson, C.; Bryant, C.; Venkatraman, S.; Setti, E.; Mendonca, R.; Palmer, J.T. A novel class of nonpeptidic biaryl inhibitors of human cathepsin K (2003), J. Med. Chem., 46, 3709-3727.
[Falgueyret 2001] Falgueyret, J.P.; Oballa, R.M.; Okamoto, O.; Wesolowski, G.; Aubin, Y.; Rydzewski, R.M.; Prasit, P.; Riendeau, D.; Rodan, S.B.; Percival, M.D. Novel, nonpeptidic cyanamides as potent and reversible inhibitors of human cathepsins K and L (2001), J. Med. Chem., 44, 94-104.
[Altmann 2002] Altmann, E.; Renaud, J.; Green, J.; Farley, D.; Cutting, B.; Jahnke, W. Arylaminoethyl amides as novel non-covalent cathepsin K inhibitors (2002), J. Med. Chem., 45, 2352-2354.
[Tavares 2004] Tavares, F.X.; Boncek, V.; Deaton, D.N.; Hassell, A.M.; Long, S.T.; Miller, A.B.; Payne, A.A.; Miller, L.R.; Shewchuk, L.M.; Wells-Knecht, K.; Willard, D.H., Jr.; Wright, L.L.; Zhou, H.Q. Design of potent, selective, and orally bioavailable inhibitors of cysteine protease cathepsin k (2004), J. Med. Chem., 47, 588-599.
[Palmer 2005] Palmer, J.T.; Bryant, C.; Wang, D.X.; Davis, D.E.; Setti, E.L.; Rydzewski, R.M.; Venkatraman, S.; Tian, Z.Q.; Burrill, L.C.; Mendonca, R.V.; Springman, E.; McCarter, J.; Chung, T.; Cheung, H.; Janc, J.W.; McGrath, M.; Somoza, J.R.; Enriquez, P.; Yu, Z.W.; Strickley, R.M.; Liu, L.; Venuti, M.C.; Percival, M.D.; et al Design and synthesis of tri-ring P3 benzamide-containing aminonitriles as potent, selective, orally effective inhibitors of cathepsin K (2005), J. Med. Chem., 48, 7520-7534.
[Lecaille 2008] Lecaille, F.; Broemme, D.; Lalmanach, G. Biochemical properties and regulation of cathepsin K activity (2008), Biochimie, 90, 208-226.
[Palmer 2006] Palmer, J.T.; Hirschbein, B.L.; Cheung, H.; McCarter, J.; Janc, J.W.; Yu, Z.W.; Wesolowski, G. Keto-1,3,4-oxadiazoles as cathepsin K inhibitors (2006), Bioorg. Med. Chem. Lett., 16, 2909-2914.
[Setti 2006] Setti, E.L.; Venkatraman, S.; Palmer, J.T.; Xie, X.; Cheung, H.; Yu, W.; Wesolowski, G.; Robichaud, J. Design and synthesis of tetracyclic nonpeptidic biaryl nitrile inhibitors of cathepsin K (2006), Bioorg. Med. Chem. Lett., 16, 4296-4299.
[Ayesa 2009] Ayesa, S.; Lindquist, C.; Agback, T.; Benkestock, K.; Classon, B.; Henderson, I.; Hewitt, E.; Jansson, K.; Kallin, A.; Sheppard, D.; Samuelsson, B. Solid-phase parallel synthesis and SAR of 4-amidofuran-3-one inhibitors of cathepsin S: effect of sulfonamides P3 substituents on potency and selectivity (2009), Bioorg. Med. Chem., 17, 1307-1324.
[Svelander 2009] Svelander, L.; Erlandsson-Harris, H.; Astner, L.; Grabowska, U.; Klareskog, L.; Lindstrom, E.; Hewitt, E. Inhibition of cathepsin K reduces bone erosion, cartilage degradation and inflammation evoked by collagen-induced arthritis in mice (2009), Eur. J. Pharmacol., 613, 155-162.
[Li 2010] Li, W.A.; Barry, Z.T.; Cohen, J.D.; Wilder, C.L.; Deeds, R.J.; Keegan, P.M.; Platt, M.O. Detection of femtomole quantities of mature cathepsin K with zymography (2010), Anal. Biochem., 401, 91-98.
[Li 2009b] Li, J.; Petrassi, H.; Tumanut, C.; Masick, B.; Trussell, C.; Harris, J. Substrate optimization for monitoring cathepsin C activity in live cells (2009), Bioorg. Med. Chem., 17, 1064-1070.
[Black 2010] Black, W.C. Peptidomimetic inhibitors of cathepsin K (2010), Curr. Top. Med. Chem., 10, 745-751.
[Broemme 2009] Broemme, D.; Lecaille, F. Cathepsin K inhibitors for osteoporosis and potential off-target effects (2009), Expert Opin. Investig. Drugs, 18, 585-600.
[Borel 2012] Borel, O.; Gineyts, E.; Bertholon, C.; Garnero, P. Cathepsin K preferentially solubilizes matured bone matrix (2012), Calcif. Tissue Int., 91, 32-39.
[Novinec 2014a] Novinec, M.; Korenc, M.; Caflisch, A.; Ranganathan, R.; Lenarcic, B.; Baici, A. A novel allosteric mechanism in the cysteine peptidase cathepsin K discovered by computational methods (2014), Nat. Commun., 5, 3287.
[Petek 2019] Petek, N.; Stefane, B.; Novinec, M.; Svete, J. Synthesis and biological evaluation of 7-(aminoalkyl)pyrazolo[1,5-a]pyrimidine derivatives as cathepsin K inhibitors (2019), Bioorg. Chem., 84, 226-238 .
[Kruglyak 2017] Kruglyak, N.; Williams, D.E.; Chen, H.; Law, S.; Kaleta, J.; Villanueva, I.; Davies, J.E.; Andersen, R.J.; Broemme, D. Leupeptazin, a highly modified tripeptide isolated from cultures of a Streptomyces sp. inhibits cathepsin K (2017), Bioorg. Med. Chem. Lett., 27, 1397-1400 .
[Lu 2018] Lu, J.; Wang, M.; Wang, Z.; Fu, Z.; Lu, A.; Zhang, G. Advances in the discovery of cathepsin K inhibitors on bone resorption (2018), J. Enzyme Inhib. Med. Chem., 33, 890-904 .